Pathway figure: Hypothetical pathway for GA biosynthesis in maize
Paper: Gibberellins and Seed Development in Maize. I. Evidence That Gibberellin/Abscisic Acid Balance Governs  Germination versus Maturation Pathways. Constance N. White, et al. Plant Physiol. 2000 Apr;122(4):1081-1088. PMC58942, Figure 2
Possible Homo sapiens genes, matched automatically to the figure's text: GNAT1, GNAI2, GNAI3, GNAI1, GNAS, GNA14, GNAL, GNAQ, GNAO1, GNAZ, EIF3M, GNA15, GNAT2, GNAT3, GNA11

Caption: Hypothetical pathway for GA biosynthesis in maize. The synthesis of GAs and the position of the d1 mutant block are shown (). The position of the biosynthetic block imposed by ancymidol and paclobutrazol is also shown.
